UQCRFS1: pathway-derived functional interactions
Reactome functional interaction network. Organism: Homo sapiens.

- UQCRFS1 acts on [catalysis] CYCS.
- UQCRFS1 is acted on by [activation] BCS1L, HSCB, HSPA9, LETM1, TTC19.
- UQCRFS1 is acted on by [catalysis, same complex, shared input] LYRM7.
- UQCRFS1 is acted on by [catalysis, shared input] FXN, ISCU, LYRM4, NFS1.
- UQCRFS1 is functionally linked, without direction, to [same complex, shared input] CYC1, MT-CYB, UQCR10, UQCR11, UQCRB, UQCRC1, UQCRC2, UQCRH, UQCRQ.